Regulon: LexA regulon
Species: Ralstonia eutropha JMP134
Database: RegPrecise 3
Biological process: SOS response
Effector: DNA damage
Regulator family: LexA
Regulator locus tag: Reut_A2008
Regulog: LexA - Ralstonia
Regulator type: Transcription factor
Regulation mode: repressor
Size: 12 genes in 9 operons
Method: comparative genomics reconstruction; positions are relative to the first gene's start codon

Regulated operons:
Operon uvrD
  Site: GCCTGTATGGATATACAGTT at -6 (score 5.7)
  uvrD (Reut_A0283): ATP-dependent DNA helicase II
Operon lexA
  Sites: TACTGTATAAAATCACAGGC at -95 (score 5); TACTGTTTAAACATACAGTG at -74 (score 6)
  lexA (Reut_A2008): SOS-response repressor and protease LexA (EC 3.4.21.88)
Operon PF06733
  Site: GACTGTATATTCATACAGTT at -44 (score 6.1)
  PF06733 (Reut_B5827): DinG family ATP-dependent helicase CPE1197
Operon BPSS1334
  Sites: TACTGTATATATTTACAGTA at -50 (score 6.4); ACCTGTATGGATAAACAGTG at -31 (score 5.3)
  BPSS1334 (Reut_B3817): Conserved hypothetical protein
Operon imuA-imuB-dnaE2
  Site: TACTGTATAAATATACAGTT at 91 (score 6.3)
  imuA (Reut_B4525): Predicted RecA/RadA recombinase
  imuB (Reut_B4524): DNA polymerase-like protein PA0670
  dnaE2 (Reut_B4523): macromolecule metabolism; macromolecule synthesis, modification; dna - replication, repair, restr./modif.
Operon recA-recX
  Site: TACTGTTTTTTTATACAGTA at -194 (score 6.1)
  recA (Reut_A0527): Recombinase A
  recX (Reut_A0528): Regulatory protein RecX
Operon uvrA
  Site: CACTGTACGGATATACAGTC at -160 (score 5.6)
  uvrA (Reut_B4240): Excinuclease ABC subunit A
Operon H16_B2553
  Site: GACTGTATATTCGTACAGTA at -51 (score 6)
  H16_B2553 (Reut_B5317): Conserved hypothetical protein
Operon H16_A1352
  Site: TACTGTACATCCATACAGTA at 125 (score 5.9)
  H16_A1352 (Reut_A1285): Conserved hypothetical protein
